Hippo pathway activity and breast cancer cell stemness
WW-Domain Containing Protein Roles in Breast Tumorigenesis. Abrar Jamous, et al. Front Oncol. 2018;8:580. PMC6300493, Figure 5

Hippo pathway activity and breast cancer cell stemness. Different mechanisms responsible for Hippo pathway inactivation are illustrated in this figure. miRNA125 targets the Hippo pathway activator LIFR and induces TAZ activity. Also, TAZ was found to activate the expression of α5 subunit of laminin (LM) 511 and the formation of a LM511 matrix. Reciprocally, LM511 activates α6Bβ1 integrin that activated TAZ. Finally, TWIST increases PAR1 expression which consequently inhibits the Hippo pathway and induces TAZ function. TAZ activation through all these mechanisms increases the expression of breast cancer cell stemness related genes.
